Category: Keratosis
Organism: Homo sapiens
Source: DisGeNet, disease

Members (5):
1. CAT, KEAP1, MPO, NFE2L2, TP53